Alteration of biomolecule synthesis and degradation pathways in Rag2 KO mice
MicroRNA and Transcriptomic Profiling Showed miRNA-Dependent Impairment of Systemic Regulation and Synthesis of Biomolecules in Rag2 KO Mice. Abu Musa Md Talimur Reza, et al. Molecules. 2018 Mar;23(3):527. PMC6017002, F5

Alteration of biomolecule synthesis and degradation pathways in Rag2 KO mice. (a) Upregulation of the noradrenaline degradation signaling; (b) upregulation of the putrescine degradation pathway; (c) upregulation of the acetate to acetyl-coA conversion signaling.
